PaP450-3, Cytochrome P450 (MITE MITE0000391; uniprot L0MYS5, genpept BAM71032.1)

Organism: Diaporthe amygdali (Fusicoccum amygdali)
Cofactors: Heme, Fe

Reaction 1: hydroxylation. C-9 hydroxylation of precursor in the fusicoccin A biosynthetic pathway.
  CC(C)C1=C2C[C@@H](O)[C@@H](C)[C@H]3CC[C@@H](CO)C3=C[C@]2(C)CC1 => CC(C)C1=C2[C@H](O)[C@@H](O)[C@@H](C)[C@H]3CC[C@@H](CO)C3=C[C@]2(C)CC1 (Conversion of fusicocca-1,10(14)-diene-8b,16-diol to fusicoccin H aglycon.) [intermediate]
  reaction SMARTS: [#6:1](\[#6@@:2]1-[#6:20]-[#6:19]\[#6@:18]2-[#6:3]-1=[#6:4]-[#6@:5]1(-[#6:13](-[#6:14]-[#6@@:15](\[#8:21])-[#6@:16]-2\[#6:17])=[#6:9](-[#6:10](-[#6:12])-[#6:11])-[#6:8]-[#6:7]-1)\[#6:6])-[#8:22]>>[#6:1](\[#6@@:2]1-[#6:20]-[#6:19]\[#6@:18]2-[#6:3]-1=[#6:4]-[#6@:5]1(-[#6:13](-[#6@:14](/[#8])-[#6@@:15](\[#8:21])-[#6@:16]-2\[#6:17])=[#6:9](-[#6:10](-[#6:12])-[#6:11])-[#6:8]-[#6:7]-1)\[#6:6])-[#8:22]
  evidence: In vitro assay; doi:10.1371/journal.pone.0042090

References: doi:10.1371/journal.pone.0042090